ADP-L-glycero-beta-D-manno-heptose biosynthesis in Koribacter versatilis (strain Ellin345)

Class: Nucleotide-sugar biosynthesis

Sub-pathway: ADP-L-glycero-beta-D-manno-heptose from D-glycero-beta-D-manno-heptose 7-phosphate
Step 1 of 4: Bifunctional protein HldE, gene hldE (Acid345_3810), UniProt Q1IJZ0, EC 2.7.1.167, 2.7.7.70
  D-glycero-beta-D-manno-heptose 7-phosphate + ATP = D-glycero-beta-D-manno-heptose 1,7-bisphosphate + ADP + H(+) [RHEA:27473]
  D-glycero-beta-D-manno-heptose 1-phosphate + ATP + H(+) = ADP-D-glycero-beta-D-manno-heptose + diphosphate [RHEA:27465]
  Evidence for the pathway: by sequence model
Step 3 of 4: Bifunctional protein HldE, gene hldE (Acid345_3810), UniProt Q1IJZ0, EC 2.7.1.167, 2.7.7.70
  D-glycero-beta-D-manno-heptose 7-phosphate + ATP = D-glycero-beta-D-manno-heptose 1,7-bisphosphate + ADP + H(+) [RHEA:27473]
  D-glycero-beta-D-manno-heptose 1-phosphate + ATP + H(+) = ADP-D-glycero-beta-D-manno-heptose + diphosphate [RHEA:27465]
  Evidence for the pathway: by sequence model
